EC 1.14.13.212: 1,3,7-trimethyluric acid 5-monooxygenase

Reaction catalysed:
- 1,3,7-trimethylurate + NADH + O2 + H(+) = 1,3,7-trimethyl-5-hydroxyisourate + NAD(+) + H2O
Comments:
- The enzyme, characterized from the bacterium Pseudomonas sp. CBB1, is part of the bacterial C-8 oxidation-based caffeine degradation pathway.
- The product decomposes spontaneously to a racemic mixture of 3,6,8-trimethylallantoin.
- The enzyme shows no acitivity with urate. cf. EC 1.14.13.113.
Class: Oxidoreductases (EC 1.-.-.-) > Acting on paired donors, with incorporation or reduction of molecular oxygen. The oxygen incorporated need not be derived from O2 (EC 1.14.-.-) > With NADH or NADPH as one donor, and incorporation of one atom of oxygen (EC 1.14.13.-)
Rhea reactions: 1,3,7-trimethylurate + NADH + O2 + H(+) = 1,3,7-trimethyl-5-hydroxyisourate + NAD(+) + H2O (RHEA:48992)
Cofactors recorded on its proteins: FAD (1)

Swiss-Prot proteins (1 in 1 organisms):
- Pseudomonas sp. (strain CBB1): tmuM (I7ASS7)
